Candidate Homo sapiens genes, from OCR of the figure and alias matching: TTR, TSG101, SNF8

Caption: . A model of the canonical Rim pathway elucidated in ascomycete fungi [,].
Paper: The Cryptococcus neoformans Alkaline Response Pathway: Identification of a Novel Rim Pathway Activator. Kyla S. Ost, et al. PLoS Genet. 2015 Apr;11(4):e1005159. PMC4393102, F1
Pathway figure: The Cryptococcus neoformans Alkaline Response Pathway: Identification of a Novel Rim Pathway Activator
